Organism: Homo sapiens

Regulation collected from pathway and interaction resources:
HNF4A (Hepatocyte nuclear factor 4-alpha) acts on [this gene product] [SPIKE; PMID 18163890]
CDX1 (Homeobox protein CDX-1) induces transcription of [this gene product] [DoRothEA-A, ExTRI, HTRI, HTRIdb, NTNU.Curated, TRRUST, DoRothEA confidence A; PMID 18819935]
CDX2 (Homeobox protein CDX-2) induces transcription of [this gene product] [DoRothEA-A, ExTRI, HTRI, HTRIdb, NTNU.Curated, TRRUST, DoRothEA confidence A; PMID 18819935]
Transcription factors without a cited paper, each regulates transcription of [this gene product]: HNF4A [PAZAR, TFe, DoRothEA confidence A]
hsa-miR-25-3p targets the mRNA of [this gene product] [miRTarBase; PMID 23836524]
Binding partners, no direction known: [this gene product] [HINT, HPRD; PMID 27298358, 33067392, 11790773]

Intercellular roles and location: adhesion, cell adhesion, cell surface, cell surface ligand, desmosome, extracellular, intracellular, ligand, matrix adhesion, plasma membrane, plasma membrane transmembrane, transmembrane, transmembrane predicted

Target: DSC2
Identifier: Q02487
Protein name: Desmocollin-2